MNXR121346: ABC-type teichoic-acid transporter

Reaction: [(2-Glc)-Gro-P]n-Gro-P-ManNAc-GlcNAc-PP-undecaprenol [side 1] + H(+) [side 2] + ADP [side 2] + phosphate [side 2] = [(2-Glc)-Gro-P]n-Gro-P-ManNAc-GlcNAc-PP-undecaprenol [side 2] + ATP [side 2] + H2O [side 2]
Mass and charge balanced. Transport between compartments.
Compounds:
- [(2-Glc)-Gro-P]n-Gro-P-ManNAc-GlcNAc-PP-undecaprenol (MNXM12982; metacycM:Teichoic-P-Gro-Glc), C83H137N2O32P4*, charge -4, SMILES [*]OC[C@H](COP(=O)([O-])OC[C@@H](O)COP(=O)([O-])O[C@H]1[C@H](O)[C@H](NC(C)=O)[C@H](O[C@H]2[C@H](O)[C@@H](NC(C)=O)[C@@H](OP(=O)([O-])OP(=O)([O-])OC/C=C(/C)CC/C=C(/C)CC/C=C(/C)CC/C=C(/C)CC/C=C(/C)CC/C=C(/C)CC/C=C(/C)CC/C=C(/C)CC/C=C(\C)CC/C=C(\C)CCC=C(C)C)O[C@@H]2CO)O[C@@H]1CO)O[C@H]1O[C@H](CO)[C@@H](O)[C@H](O)[C@H]1O
- H(+) (MNXM1; mnx:PROTON), H, charge 1, SMILES [H+]
- ADP (MNXM40333; chebi:456216), C10H12N5O10P2, charge -3, SMILES NC1=NC=NC2=C1N=CN2[C@@H]1O[C@H](COP(=O)([O-])OP(=O)([O-])[O-])[C@@H](O)[C@H]1O
- phosphate (MNXM9; chebi:43474), HO4P, charge -2, SMILES [H]OP(=O)([O-])[O-]
- ATP (MNXM3; chebi:30616), C10H12N5O13P3, charge -4, SMILES NC1=NC=NC2=C1N=CN2[C@@H]1O[C@H](COP(=O)([O-])OP(=O)([O-])OP(=O)([O-])[O-])[C@@H](O)[C@H]1O
- H2O (WATER; mnx:WATER), H2O, charge 0, SMILES [H]O[H]
EC numbers: 7.5.2.4 (ABC-type teichoic-acid transporter); 7.5.2.e

The same reaction in each source database:
- MetaCyc RXN-18028: [(2-Glc)-Gro-P]n-Gro-P-ManNAc-GlcNAc-PP-undecaprenol [inside] + ATP [inside] + H2O [inside] => [(2-Glc)-Gro-P]n-Gro-P-ManNAc-GlcNAc-PP-undecaprenol [outside] + ADP [inside] + phosphate [inside] + H+ [inside]
- ModelSEED rxn41181: H2O [inside] + ATP [inside] + Teichoic-P-Gro-Glc [inside] = ADP [inside] + Phosphate [inside] + H+ [inside] + Teichoic-P-Gro-Glc [outside]
